# SOSTDC1
Type: protein
Organism: Homo sapiens
Identifier: Q6X4U4
Protein name: Sclerostin domain-containing protein 1

Curated causal relations that act on it:
1. NFIL3 (Nuclear factor interleukin-3-regulated protein) represses the expression of SOSTDC1 by transcriptional regulation (indirect).
  Evidence (PMID 25338303; Homo sapiens, MCF-7 cell): E4BP4 is a repressor of epigenetically regulated SOSTDC1 expression in breast cancer cells.